cyclovirobuxine D
Homo sapiens, Comparative Toxicogenomics Database, MeSH C032939

Cyclovirobuxine D results in decreased expression of protein:
- BCL2, CCNB1, CDC25C, CDH2, CDK1, KIF11, MKI67, PCNA, SNAI1, SNAI2, VIM (PMID 36929198)

Cyclovirobuxine D results in increased expression of protein:
- BAX, CDH1 (PMID 36929198)

Cyclovirobuxine D results in decreased phosphorylation of protein:
- MAPK8, RELA (PMID 36929198)

Cyclovirobuxine D results in decreased activity of protein:
- KCNH2 (PMID 21497594)

Effects on cell and tissue processes:
- cyclovirobuxine D results in decreased angiogenesis, in A549 Cells (PMID 36929198)
- cyclovirobuxine D results in increased apoptotic process, in A549 Cells (PMID 36929198)
- cyclovirobuxine D results in increased apoptotic process, in Lung, Cell Line, Tumor (PMID 36929198)
- cyclovirobuxine D results in decreased cell chemotaxis, in A549 Cells (PMID 36929198)
- cyclovirobuxine D results in decreased cell chemotaxis, in Lung, Cell Line, Tumor (PMID 36929198)
- cyclovirobuxine D results in decreased cell population proliferation, in A549 Cells (PMID 36929198)
- cyclovirobuxine D results in decreased cell population proliferation, in Lung, Cell Line, Tumor (PMID 36929198)
- [cyclovirobuxine D results in decreased cell population proliferation] which results in decreased expression of MKI67 protein, in A549 Cells (PMID 36929198)
- cyclovirobuxine D results in decreased cellular metabolic process, in A549 Cells (PMID 36929198)
- cyclovirobuxine D results in decreased cellular metabolic process, in Lung, Cell Line, Tumor (PMID 36929198)
- KIF11 protein affects the reaction [cyclovirobuxine D results in decreased cellular metabolic process], in A549 Cells (PMID 36929198)
- KIF11 protein affects the reaction [cyclovirobuxine D results in decreased cellular metabolic process], in Lung, Cell Line, Tumor (PMID 36929198)
- [cyclovirobuxine D affects mitotic cell cycle process] which results in increased G2/M transition of mitotic cell cycle, in A549 Cells (PMID 36929198)
- [cyclovirobuxine D affects mitotic cell cycle process] which results in increased G2/M transition of mitotic cell cycle, in Lung, Cell Line, Tumor (PMID 36929198)
- cyclovirobuxine D affects mitotic cell cycle process, in A549 Cells (PMID 36929198)
- cyclovirobuxine D affects mitotic cell cycle process, in Lung, Cell Line, Tumor (PMID 36929198)
- cyclovirobuxine D results in decreased wound healing, spreading of cells, in A549 Cells (PMID 36929198)
- cyclovirobuxine D results in decreased wound healing, spreading of cells, in Lung, Cell Line, Tumor (PMID 36929198)
